Reaction: PMF (MNXM01) [side 1] + succinyl-CoA (MNXM1104774) [side 1] = PMF (MNXM01) [side 2] + succinyl-CoA (MNXM1104774) [side 2]
Mass and charge balanced. Transport between compartments.

The same reaction in each source database:
- BiGG: H+ [mitochondrion] + Succinyl-CoA [mitochondrion] = H+ [cytosol] + Succinyl-CoA [cytosol]
- VMH: h [cytosol] + Succinyl-CoA [cytosol] => h [mitochondrion] + Succinyl-CoA [mitochondrion]

Names: HMR 7757

Source identifiers: BiGG HMR_7757, VMH HMR_7757
MetaNetX MNXR158852
